Organism: Pseudomonas aeruginosa PAO1
Location: Cytoplasmic
Specific function: exodeoxyribonuclease V activity

Protein: exodeoxyribonuclease V gamma chain exonuclease V; 125 kD polypeptide (recC, PA4285)